RHEA:56868: diglucosylglycerate octanoyltransferase

Enzyme classification: EC 2.3.1.273, diglucosylglycerate octanoyltransferase
Equation: (2R)-2-O-[alpha-D-glucopyranosyl-(1->6)-alpha-D-glucopyranosyl]-glycerate + octanoyl-CoA = (2R)-2-O-[6-O-octanoyl-alpha-D-glucopyranosyl-(1->6)-alpha-D-glucopyranosyl]-glycerate + CoA
Left side:
- (2R)-2-O-[alpha-D-glucopyranosyl-(1->6)-alpha-D-glucopyranosyl]-glycerate [2-O-[α-D-glucopyranosyl-(1→6)-α-D-glucopyranosyl]-D-glycerate]: CHEBI:141056; formula C15H25O14, charge -1; SMILES O=C([O-])[C@@H](CO)O[C@H]1O[C@H](CO[C@H]2O[C@H](CO)[C@@H](O)[C@H](O)[C@H]2O)[C@H](O)[C@H](O)[C@H]1O
- octanoyl-CoA [octanoyl-CoA(4−)]: CHEBI:57386; formula C29H46N7O17P3S, charge -4; SMILES CCCCCCCC(=O)SCCNC(=O)CCNC(=O)[C@H](O)C(C)(C)COP(=O)([O-])OP(=O)([O-])OC[C@H]1O[C@@H](n2cnc3c(N)ncnc32)[C@H](O)[C@@H]1OP(=O)([O-])[O-]
Right side:
- (2R)-2-O-[6-O-octanoyl-alpha-D-glucopyranosyl-(1->6)-alpha-D-glucopyranosyl]-glycerate [2-O-[6-O-octanoyl-α-D-glucopyranosyl-(1→6)-α-D-glucopyranosyl]-D-glycerate]: CHEBI:141058; formula C23H39O15, charge -1; SMILES CCCCCCCC(=O)OC[C@H]1O[C@H](OC[C@H]2O[C@H](O[C@H](CO)C(=O)[O-])[C@H](O)[C@@H](O)[C@H]2O)[C@H](O)[C@@H](O)[C@@H]1O
- CoA [coenzyme A(4−)]: CHEBI:57287; formula C21H32N7O16P3S, charge -4; SMILES CC(C)(COP(=O)([O-])OP(=O)([O-])OC[C@H]1O[C@@H](n2cnc3c(N)ncnc32)[C@H](O)[C@@H]1OP(=O)([O-])[O-])[C@@H](O)C(=O)NCCC(=O)NCCS
Reaction SMILES (left to right): O=C([O-])[C@@H](CO)O[C@H]1O[C@H](CO[C@H]2O[C@H](CO)[C@@H](O)[C@H](O)[C@H]2O)[C@H](O)[C@H](O)[C@H]1O.CCCCCCCC(=O)SCCNC(=O)CCNC(=O)[C@H](O)C(C)(C)COP(=O)([O-])OP(=O)([O-])OC[C@H]1O[C@@H](N2C=NC3=C2N=CN=C3N)[C@H](O)[C@@H]1OP(=O)([O-])[O-]>>CCCCCCCC(=O)OC[C@H]1O[C@H](OC[C@H]2O[C@H](O[C@H](CO)C(=O)[O-])[C@H](O)[C@@H](O)[C@H]2O)[C@H](O)[C@@H](O)[C@@H]1O.CC(C)(COP(=O)([O-])OP(=O)([O-])OC[C@H]1O[C@@H](N2C=NC3=C2N=CN=C3N)[C@H](O)[C@@H]1OP(=O)([O-])[O-])[C@@H](O)C(=O)NCCC(=O)NCCS
Status: approved, chemically balanced.
Gene Ontology function: GO:0016414 diglucosylglycerate octanoyltransferase activity
Cross-references: MetaCyc RXN-19396

Enzymes curated in Swiss-Prot (3 proteins, 3 organisms):
- Mycolicibacterium hassiacum (strain DSM 44199 / CIP 105218 / JCM 12690 / 3849) (Mycobacterium hassiacum): octT, Diglucosylglycerate octanoyltransferase (K5BJH8; experimental; PMID:26324178)
- Mycolicibacterium smegmatis (strain ATCC 700084 / mc(2)155) (Mycobacterium smegmatis): octT, Diglucosylglycerate octanoyltransferase (A0R109; experimental; PMID:26324178)
- Mycobacterium tuberculosis (strain ATCC 25618 / H37Rv): octT, Diglucosylglycerate octanoyltransferase (P71725; by similarity)

Literature: PMID:26324178
